chenodeoxycholate + 3'-phosphoadenylyl sulfate = chenodeoxycholate 3-sulfate + adenosine 3',5'-bisphosphate + H(+)
Rhea reaction RHEA:85739

Left side:
- chenodeoxycholate: CHEBI:36234; formula C24H39O4, charge -1; SMILES C[C@H](CCC(=O)[O-])[C@H]1CC[C@H]2[C@@H]3[C@H](O)C[C@@H]4C[C@H](O)CC[C@]4(C)[C@H]3CC[C@]12C
- 3'-phosphoadenylyl sulfate [3'-phosphonato-5'-adenylyl sulfate(4−)]: CHEBI:58339; formula C10H11N5O13P2S, charge -4; SMILES Nc1ncnc2c1ncn2[C@@H]1O[C@H](COP(=O)([O-])OS(=O)(=O)[O-])[C@@H](OP(=O)([O-])[O-])[C@H]1O
Right side:
- chenodeoxycholate 3-sulfate [chenodeoxycholate 3-sulfate(2−)]: CHEBI:234532; formula C24H38O7S, charge -2; SMILES C[C@H](CCC(=O)[O-])[C@H]1CC[C@H]2[C@@H]3[C@H](O)C[C@@H]4C[C@H](OS(=O)(=O)[O-])CC[C@]4(C)[C@H]3CC[C@]12C
- adenosine 3',5'-bisphosphate [adenosine 3',5'-bismonophosphate(4−)]: CHEBI:58343; formula C10H11N5O10P2, charge -4; SMILES Nc1ncnc2c1ncn2[C@@H]1O[C@H](COP(=O)([O-])[O-])[C@@H](OP(=O)([O-])[O-])[C@H]1O
- H(+) [hydron]: CHEBI:15378; formula H, charge 1; SMILES [H+]
Reaction SMILES (left to right): [H][C@@]12C[C@H](O)CC[C@]1(C)[C@@]1([H])CC[C@@]3(C)[C@@]([H])(CC[C@]3([H])[C@H](C)CCC(=O)[O-])[C@]1([H])[C@H](O)C2.NC1=NC=NC2=C1N=CN2[C@@H]1O[C@H](COP(=O)([O-])OS(=O)(=O)[O-])[C@@H](OP(=O)([O-])[O-])[C@H]1O>>[H][C@@]12C[C@H](OS(=O)(=O)[O-])CC[C@]1(C)[C@@]1([H])CC[C@@]3(C)[C@@]([H])(CC[C@]3([H])[C@H](C)CCC(=O)[O-])[C@]1([H])[C@H](O)C2.NC1=NC=NC2=C1N=CN2[C@@H]1O[C@H](COP(=O)([O-])[O-])[C@@H](OP(=O)([O-])[O-])[C@H]1O.[H+]
Status: approved, chemically balanced.

Enzymes curated in Swiss-Prot (4 proteins, 4 organisms):
- Homo sapiens (Human): SULT2A1, Sulfotransferase 2A1 (Q06520; physiological direction left-to-right; experimental; PMID:20102295)
- Macaca fascicularis (Crab-eating macaque) (Cynomolgus monkey): SULT2A1, Sulfotransferase 2A1 (P52842; physiological direction left-to-right; by similarity)
- Mus musculus (Mouse): Sult2a1, Sulfotransferase 2A1 (P52843; physiological direction left-to-right; by similarity)
- Rattus norvegicus (Rat): Sult2a1, Sulfotransferase 2A1 (P15709; physiological direction left-to-right; by similarity)

Literature: PMID:20102295
